PPP2CB (Homo sapiens): relations recorded in Comparative Toxicogenomics Database
Pathway Commons computed the links between genes from records about chemicals. Many just mean that two genes share a chemical or a treatment in the cited papers.

PPP2CB changes the state of MAPK1 [PMID 16456541, 17322878, 23775084]; MAPK3 [PMID 16456541, 17322878, 23775084]; TFE3 [PMID 29945972].
PPP2CB controls expression of DNMT1 [PMID 23775084].
PPP2CB has its expression controlled by CYP3A4 [PMID 33884520]; PPARA [PMID 19710929].
PPP2CB is affected by 17beta-hydroxy-5alpha-androstan-3-one [PMID 29581250]; 5-fluorouracil [PMID 16709241]; Arsenic [PMID 25304211]; Arsenic Trioxide [PMID 20458559, 29633893]; Bisphenol B [PMID 34186270]; Copper [PMID 30911355]; Morroniside [PMID 26836014]; N(alpha)-methyl-L-tryptophan [PMID 31054353]; N-methyl-4-phenylpyridinium [PMID 12710931]; Silver [PMID 26014281]; Zinc deficiency [PMID 18593933]; acrylamide [PMID 32763439]; aristolochic acid A [PMID 33212167]; atrazine [PMID 22378314]; bisphenol A [PMID 21786754, 29275510, 30903817]; bufalin [PMID 23091618]; chelator [PMID 30911355]; cobalt dichloride [PMID 19376846]; cocaine [PMID 12629581]; copper(II) sulfate [PMID 19549813]; cyclosporin A [PMID 25562108]; diazinon [PMID 22964155]; ethyl methanesulfonate [PMID 23649840]; hydrogen peroxide [PMID 12414654]; ivermectin [PMID 32959892].
PPP2CB is affected by lead(0) [PMID 28903495]; menadione [PMID 12414654]; methotrexate [PMID 24449571]; methyl methanesulfonate [PMID 23649840]; nickel atom [PMID 23195993]; niclosamide [PMID 22576131]; obeticholic acid [PMID 27939613]; okadaic acid [PMID 26836014]; paraquat [PMID 28619522]; phenobarbital [PMID 19159669]; pirinixic acid [PMID 19710929]; potassium chromate [PMID 22714537]; sodium arsenite [PMID 33939924]; tert-butyl hydroperoxide [PMID 12414654]; tetrahydropalmatine [PMID 20109541].
PPP2CB is in a complex with CAPRIN1; PPP2CA.